# NrdR regulon

Organism: Clostridium acetobutylicum ATCC 824
Source: RegPrecise 3
Regulator type: Transcription factor
Regulation mode: repressor
Size: 6 genes in 4 operons
Method: comparative genomics reconstruction; positions are relative to the first gene's start codon

Regulated operons:
Operon nrdJ
  Sites: ATACAATATATAGTGT at -65 (score 5.9); CCACTATATATAGTTT at -34 (score 5.3)
  nrdJ (CAC1047): Ribonucleotide reductase of class II (coenzyme B12-dependent) (EC 1.17.4.1)
Operon nrdA-nrdB
  Sites: AAGCGATATATTGTGG at -69 (score 4.4); ATACTACATATTGTGG at -28 (score 5.4)
  nrdA (CAC3277): Ribonucleotide reductase of class Ia (aerobic), alpha subunit (EC 1.17.4.1)
  nrdB (CAC3276): Ribonucleotide reductase of class Ia (aerobic), beta subunit (EC 1.17.4.1)
Operon nrdD-nrdG
  Sites: GTACAAGATATAGTGT at -32 (score 5); ATGCTAAATGTAGTAA at 0 (score 4.5)
  nrdD (CAC0480): Ribonucleotide reductase of class III (anaerobic), large subunit (EC 1.17.4.2)
  nrdG (CAC0481): Ribonucleotide reductase of class III (anaerobic), activating protein (EC 1.97.1.4)
Operon ligA2
  Sites: AAACTATATATTGTGT at -97 (score 5.5); ATACTATATATAGTGC at -64 (score 5.5)
  ligA2 (CAC1195): DNA ligase (EC 6.5.1.2)

Biological process: Deoxyribonucleotide biosynthesis
Effector: Deoxyribonucleotides
Regulator family: NrdR
Regulator locus tag: CAC1698
Regulog: NrdR - Clostridia-1
